WDR76 (WD repeat domain 76)
Signalling relations curated in SPIKE. Organism: Homo sapiens.

- Interacts with: CUL4B (Y2H) [PMID 17145710]